SYTL2 (synaptotagmin-like 2)
Signalling relations curated in SPIKE. Organism: Homo sapiens.

- Interacts with: PPP1CA (IP) [PMID 15231748, 16189514]; ATG5 (IP) [PMID 17353931]; FTSJ1 (IP) [PMID 17353931]